Pathway figure: Potential mechanism of mesenchymal stem cell-derived exosomes (MSCs-exo) in treating nonalcoholic steatohepatitis (NASH)
Paper: Huc-MSCs-derived exosomes alleviate non-alcoholic steatohepatitis by regulating macrophages polarization through miR-24-3p/STING axis. Wei Jiang, et al. Stem Cell Res Ther. 2025;16(NA). PMC11846240, F6

Caption: The potential mechanism of mesenchymal stem cell-derived exosomes (MSCs-exo) in treating nonalcoholic steatohepatitis (NASH). Western diet can induce M1 polarization of macrophages in liver, release inflammatory factors, and promote the formation and progression of NASH. MSCs-exo can induce M2 polarization of macrophages, reduce the release of inflammatory factors, and alleviate the formation and progression of NASH. The mechanism may be that exosomes-derived miR-24-3p regulates STING signaling pathway in macrophages
